Organism: Bacillus licheniformis (strain ATCC 14580 / DSM 13 / JCM 2505 / CCUG 7422 / NBRC 12200 / NCIMB 9375 / NCTC 10341 / NRRL NRS-1264 / Gibson 46)

Sub-pathway: L-isoleucine from 2-oxobutanoate
Step 2 of 4: Ketol-acid reductoisomerase (NADP(+)), gene ilvC (BLi02959), UniProt Q65GI7, EC 1.1.1.86
  (2R)-2,3-dihydroxy-3-methylbutanoate + NADP(+) = (2S)-2-acetolactate + NADPH + H(+) [RHEA:22068]
  (2R,3R)-2,3-dihydroxy-3-methylpentanoate + NADP(+) = (S)-2-ethyl-2-hydroxy-3-oxobutanoate + NADPH + H(+) [RHEA:13493]
  Cofactors: Mg(2+)
  Function: Involved in the biosynthesis of branched-chain amino acids (BCAA). Catalyzes an alkyl-migration followed by a ketol-acid reduction of (S)-2-acetolactate (S2AL) to yield (R)-2,3-dihydroxy-isovalerate. In the isomerase reaction, S2AL is rearranged via a Mg-dependent methyl migration to produce 3-hydroxy-3-methyl-2-ketobutyrate (HMKB). In the reductase reaction, this 2-ketoacid undergoes a metal-dependent reduction by NADPH to yield (R)-2,3-dihydroxy-isovalerate.
  Evidence for the pathway: by sequence model
Step 3 of 4: Dihydroxy-acid dehydratase, gene ilvD (BLi02324), UniProt Q65IB0, EC 4.2.1.9
  (2R)-2,3-dihydroxy-3-methylbutanoate => 3-methyl-2-oxobutanoate + H2O [RHEA:24809]
  (2R,3R)-2,3-dihydroxy-3-methylpentanoate => (S)-3-methyl-2-oxopentanoate + H2O [RHEA:27694]
  Cofactors: [2Fe-2S] cluster, Mg(2+)
  Function: Functions in the biosynthesis of branched-chain amino acids. Catalyzes the dehydration of (2R,3R)-2,3-dihydroxy-3-methylpentanoate (2,3-dihydroxy-3-methylvalerate) into 2-oxo-3-methylpentanoate (2-oxo-3-methylvalerate) and of (2R)-2,3-dihydroxy-3-methylbutanoate (2,3-dihydroxyisovalerate) into 2-oxo-3-methylbutanoate (2-oxoisovalerate), the penultimate precursor to L-isoleucine and L-valine, respectively.
  Evidence for the pathway: by sequence model

Pathway: L-isoleucine biosynthesis (amino-acid biosynthesis) in Bacillus licheniformis (strain ATCC 14580 / DSM 13 / JCM 2505 / CCUG 7422 / NBRC 12200 / NCIMB 9375 / NCTC 10341 / NRRL NRS-1264 / Gibson 46).
